Chlorpyrifos
Coturnix japonica, Comparative Toxicogenomics Database, MeSH D004390

Chlorpyrifos results in increased expression of protein:
- IL1B, IL6, NOS2, PTGS2 (PMID 33166511)

Chlorpyrifos results in decreased activity of protein:
- ACHE, BCHE (PMID 33166511)

Chlorpyrifos results in decreased expression of protein:
- BCL2 (PMID 33166511)

Chlorpyrifos results in increased activity of protein:
- CAT (PMID 33166511)

Interactions in context:
- Thiamine inhibits the reaction [Chlorpyrifos results in decreased activity of ACHE protein] (PMID 33166511)
- Thiamine inhibits the reaction [Chlorpyrifos results in decreased activity of BCHE protein] (PMID 33166511)
- Thiamine inhibits the reaction [Chlorpyrifos results in decreased expression of BCL2 protein] (PMID 33166511)
- Thiamine promotes the reaction [Chlorpyrifos results in increased activity of CAT protein] (PMID 33166511)
- Thiamine inhibits the reaction [Chlorpyrifos results in increased expression of IL1B protein] (PMID 33166511)
- Thiamine inhibits the reaction [Chlorpyrifos results in increased expression of IL6 protein] (PMID 33166511)
- Thiamine inhibits the reaction [Chlorpyrifos results in increased expression of NOS2 protein] (PMID 33166511)
- Thiamine inhibits the reaction [Chlorpyrifos results in increased expression of PTGS2 protein] (PMID 33166511)

Effects on cell and tissue processes:
- [Chlorpyrifos co-treated with Thiamine] results in increased glutathione transferase activity, in Brain (PMID 33166511)
- Chlorpyrifos results in increased glutathione transferase activity, in Brain (PMID 33166511)
- Chlorpyrifos affects lipid oxidation, in Brain (PMID 33166511)
- [Chlorpyrifos affects lipid oxidation] which results in increased abundance of Malondialdehyde, in Brain (PMID 33166511)
- Thiamine inhibits the reaction [[Chlorpyrifos affects lipid oxidation] which results in increased abundance of Malondialdehyde], in Brain (PMID 33166511)
- [Chlorpyrifos co-treated with Thiamine] results in increased superoxide dismutase activity, in Brain (PMID 33166511)
- Chlorpyrifos results in increased superoxide dismutase activity, in Brain (PMID 33166511)
